ZCRB1: innate immunity interactions
Curated in InnateDB. Organism: Homo sapiens.

ZC3H8 interacts with ZCRB1 (physical association). anti tag coimmunoprecipitation, epithelial cell, embryonic kidney cell line, PMID 26186194
ZRSR2 interacts with ZCRB1 (physical association). anti tag coimmunoprecipitation, epithelial cell, embryonic kidney cell line, PMID 26186194